Ortholog: neuronal PAS domain-containing protein 2
KEGG ortholog K09026
Symbol: NPAS2

Pathways
- Circadian rhythm (map04710)

Functional classification
- KEGG Orthology (KO) > Brite Hierarchies > Protein families: genetic information processing > Transcription factors
- Transcription factors > Eukaryotic type > Basic helix-loop-helix (bHLH) > Factors with PAS domain

Genes in model organisms
- Homo sapiens (human): NPAS2
- Mus musculus (house mouse): Npas2
- Rattus norvegicus (rat): Npas2
- Danio rerio (zebrafish): npas2

References
- Zhou YD et al. Molecular characterization of two mammalian bHLH-PAS domain proteins selectively expressed in the central nervous system. Proc Natl Acad Sci U S A 94:713-8 (1997) PMID:9012850
- Reick M et al. NPAS2: an analog of clock operative in the mammalian forebrain. Science 293:506-9 (2001) doi:10.1126/science.1060699
